# carnitinamidase
EC 3.5.1.73
Class: Hydrolases > Acting on carbon-nitrogen bonds, other than peptide bonds > In linear amides
Systematic name: L-carnitinamide amidohydrolase
Also called: L-carnitinamidase; carnitine amidase; L-carnitine amidase

[Reaction]
- L-carnitinamide + H2O = L-carnitine + NH3

[Reactions in KEGG]
- L-Carnitinamide + H2O <=> L-Carnitine + Ammonia + H+ (R01922)

[Substrates]
- L-carnitinamide; H2O

[Products]
- L-carnitine; NH3

[Comment]
- Does not act on D-carnitinamide.

[History]
- EC 3.5.1.73 created 1992

[References]
- Nakayama K et al. carnitinamide hydrolase and method for producing same. Chem Abstr 109:22873 (1988)
